The Monolignol Biosynthetic Pathway in P
Complete Proteomic-Based Enzyme Reaction and Inhibition Kinetics Reveal How Monolignol Biosynthetic Enzyme Families Affect Metabolic Flux and Lignin in Populus trichocarpa. Jack P. Wang, et al. Plant Cell. 2014 Mar;26(3):894-914. PMC4001400, F1

The Monolignol Biosynthetic Pathway in P. trichocarpa.Thirty-five metabolic fluxes (V0 to V35, represented by the circled numbers) mediate the conversion of 24 metabolites (underlined numbers) for monolignol synthesis by the 21 pathway enzymes. First, the deamination of Phe to cinnamic acid is catalyzed by five isoforms of phenylalanine ammonia-lyase (PAL1 to PAL5). Cinnamic acid is then hydroxylated to 4-coumaric acid and subsequently to caffeic acid by a multiple-protein complex of C4H and C3H (). There are two isoforms of C4H (C4H1 and C4H2) and one of C3H (C3H3). Two isoforms of 4-coumaric acid:CoA ligase (4CL3 and 4CL5) activate the hydroxycinnamic acids to their corresponding CoA-thioesters. A cooperative interaction between the C4H-C3H protein complex and two isoforms of hydroxycinnamoyl-CoA shikimate hydroxycinnamoyl transferase (HCT1 and HCT6), hydroxylate 4-coumaroyl-CoA at the ring-3 position to caffeoyl-CoA. Three isoforms of caffeoyl CoA O-methyltransferase (CCoAOMT1-3) methylate caffeoyl-CoA to give feruloyl-CoA, which is reduced to coniferaldehyde by a cinnamoyl-CoA reductase (CCR2). Two isoforms of CAld5H (CAld5H1 and CAld5H2) and one 5-hydroxyconiferaldehyde O-methyltransferase (AldOMT2) hydroxylate and methylate coniferaldehyde and coniferyl alcohol sequentially at the ring-5 position to give sinapaldehyde and sinapyl alcohol. The hydroxycinnamaldehydes are reduced to hydroxycinnamyl alcohols by two isoforms of cinnamyl alcohol dehydrogenase (CAD1 and CAD2). Cofactors are reduced NADPH, NADP+, CoA, ATP, AMP, pyrophosphate (PPi), S-adenosylmethionine (SAM), and S-adenosylhomocysteine (SAH).
